Relations of Homo sapiens TRIM33 in PhosphoSitePlus, through Pathway Commons

TRIM33 has its phosphorylation controlled by ABL1 [PMID 30177833].